Regulog: DeoR - Bacillales
Species: Bacillales
Database: RegPrecise 3
Biological process: Deoxynucleoside utilization
Effector: Deoxyribose-5-phosphate
Regulator family: SorC
Regulator type: Transcription factor
Regulation mode: repressor
Genomes: Bacillus subtilis subsp. subtilis str. 168 (3 genes); Bacillus cereus ATCC 14579 (4 genes); Bacillus licheniformis DSM 13 (3 genes); Bacillus pumilus SAFR-032 (3 genes); Bacillus amyloliquefaciens FZB42 (3 genes)
Most common sites: ATttACAtAtgTTCAA, TTGAACAAAATTTCAA, tTGAACAcAATTTgcc, ATGAACAAAATTTCAA, TTGAACAAAATTTCAT, ATGAACAAAATTTCAT

Regulated gene orthologs, most conserved first:
- dra (Deoxyribose-phosphate aldolase (EC 4.1.2.4)): 5 of 5 genomes (BSU39420, BC1820, BLi04229, BPUM_3587, RBAM_036480)
- nupC (Pyrimidine-nucleoside Na+(H+) cotransporter): 5 of 5 genomes (BSU39410, BC1821, BLi04228, BPUM_3586, RBAM_036470)
- pdp (Pyrimidine-nucleoside phosphorylase (EC 2.4.2.2)): 5 of 5 genomes (BSU39400, BC1822, BLi04227, BPUM_3585, RBAM_036460)
- cdd (cytidine deaminase): 1 of 5 genomes (BC1823)
